Level of organisation: Tissue
Component: process musculoskeletal movement (GO:0050881), object valve (UBERON:0003978), action increased
Upstream events: Increased, water retention in foot; Inhibition, 5-hydroxytryptamine transporter (5-HTT; SERT); Increased, serotonin (5-HT)
Downstream events: Increase, predation; Increased, water retention in foot; Depletion, energy reserves; induced spawning; Induced parturition
Taxa (evidence): bivalves

Name: Increased, valve movement
Key event 1142, AOP-Wiki

Part of:
- 5-hydroxytryptamine transporter (5-HTT; SERT) inhibition leading to population decline (AOP 97, as key event)
- 5-hydroxytryptamine transporter (5-HTT) inhibition leading to population increase (AOP 195, as key event)
- 5-hydroxytryptamine transporter inhibition leading to decreased reproductive success and population decline (AOP 203, as key event)
- 5-hydroxytryptamine transporter inhibition leading to increased reproductive success and population increase (AOP 204, as key event)

How it works:
In bivalves, the muscle involved in valve movement is the anterior byssus retractor muscle (ABRM). This muscle and other muscles can undergo a catch state of contraction, which is characterized by a very slowly decaying force in the absence of stimulation. When contraction of the ABRM (and other catch-capable muscles) is initiated by the neurotransmitter acetylcholine, it contracts actively and remains in the contracted state with minimal energetic investment (Güth et al. 1984; Butler et al. 1998) even after the acetylcholine stimulation has ceased and internal calcium stores are returned to basal levels(Ishii et al. 1989). This unique physiology allows the muscle to maintain a closed valve without depleting energy reserves. In mollusks, the catch state is terminated by serotonin.